GTF3A (Homo sapiens): relations recorded in Comparative Toxicogenomics Database
This database curates links between chemicals and genes. Its gene-to-gene pairs are inferred by rule, often only because both genes are linked to the same chemical, so the cited papers may not show a direct effect.

GTF3A is affected by CGP 52608 [PMID 28238834]; FR900359 [PMID 37730182]; Resveratrol [PMID 12002526]; all-trans-retinoic acid [PMID 17218384]; benzo[a]pyrene [PMID 27901495]; bisphenol A [PMID 30816183, 32528016, 33670352]; chloropicrin [PMID 26352163]; cisplatin [PMID 27392435]; copper(II) sulfate [PMID 19549813]; cyclosporin A [PMID 25562108]; formaldehyde [PMID 20655997]; geraniol [PMID 27683099]; ozone [PMID 35430440]; paracetamol [PMID 21420995]; sunitinib [PMID 31533062]; tert-butyl hydroperoxide [PMID 15336504]; valproic acid [PMID 17963808, 23179753, 25979313, 26272509].
GTF3A is in a complex with RORA.